Reaction: Chondroitin sulfate B / dermatan sulfate (IdoA2S-GalNAc4S) proteoglycan (MNXM7170) + H2O (WATER) = Protein serine (MNXM728739) + Chondroitin sulfate B / dermatan sulfate (IdoA2S-GalNAc4S), free chain (MNXM8402)
Not balanced or not checked.
Compounds:
- Chondroitin sulfate B / dermatan sulfate (IdoA2S-GalNAc4S) proteoglycan (MNXM7170; biggM:cspg_b)
- H2O (WATER; mnx:WATER), H2O, charge 0, SMILES [H]O[H]
- Protein serine (MNXM728739; chebi:8572), C4H6N2O3*2, charge 0, SMILES [*]NC(=O)[C@H](CO)NC([*])=O
- Chondroitin sulfate B / dermatan sulfate (IdoA2S-GalNAc4S), free chain (MNXM8402; biggM:cs_b)

The same reaction in each source database:
- BiGG: Protein-linked serine residue (glycosaminoglycan attachment site) + Chondroitin sulfate B / dermatan sulfate (IdoA2S-GalNAc4S), free chain = Chondroitin sulfate B / dermatan sulfate (IdoA2S-GalNAc4S) proteoglycan + H2O H2O

Names: Chondroitin sulfate B proteoglycan protease, lysosome (endosome)

Source identifiers: BiGG CSBPASEly
MetaNetX MNXR96922
